Organism: Synechococcus sp. (strain JA-3-3Ab) (Cyanobacteria bacterium Yellowstone A-Prime)

Member: D-alanine--D-alanine ligase, gene ddl (CYA_0110), UniProt Q2JXY2, EC 6.3.2.4
  2 D-alanine + ATP = D-alanyl-D-alanine + ADP + phosphate + H(+) [RHEA:11224]
  Cofactors: Mg(2+), Mn(2+)
  Location: Cytoplasm
  Evidence for the pathway: by sequence model
Member: Phospho-N-acetylmuramoyl-pentapeptide-transferase, gene mraY (CYA_1982), UniProt Q2JT76, EC 2.7.8.13
  UDP-N-acetyl-alpha-D-muramoyl-L-alanyl-gamma-D-glutamyl-meso-2,6-diaminopimeloyl-D-alanyl-D-alanine + di-trans,octa-cis-undecaprenyl phosphate = di-trans,octa-cis-undecaprenyl diphospho-N-acetyl-alpha-D-muramoyl-L-alanyl-D-glutamyl-meso-2,6-diaminopimeloyl-D-alanyl-D-alanine + UMP [RHEA:28386]
  Cofactors: Mg(2+)
  Location: Cell inner membrane; Multi-pass membrane protein
  Evidence for the pathway: by sequence model
Member: UDP-N-acetylenolpyruvoylglucosamine reductase, gene murB (CYA_1875), UniProt Q2JTH4, EC 1.3.1.98
  UDP-N-acetyl-alpha-D-muramate + NADP(+) = UDP-N-acetyl-3-O-(1-carboxyvinyl)-alpha-D-glucosamine + NADPH + H(+) [RHEA:12248]
  Cofactors: FAD
  Location: Cytoplasm
  Function: Cell wall formation.
  Evidence for the pathway: by sequence model
Member: UDP-N-acetylmuramate--L-alanine ligase, gene murC (CYA_1876), UniProt Q2JTH3, EC 6.3.2.8
  UDP-N-acetyl-alpha-D-muramate + L-alanine + ATP = UDP-N-acetyl-alpha-D-muramoyl-L-alanine + ADP + phosphate + H(+) [RHEA:23372]
  Location: Cytoplasm
  Evidence for the pathway: by sequence model
Member: UDP-N-acetylmuramoylalanine--D-glutamate ligase, gene murD (CYA_0960), UniProt Q2JVR9, EC 6.3.2.9
  UDP-N-acetyl-alpha-D-muramoyl-L-alanine + D-glutamate + ATP = UDP-N-acetyl-alpha-D-muramoyl-L-alanyl-D-glutamate + ADP + phosphate + H(+) [RHEA:16429]
  Location: Cytoplasm
  Function: Cell wall formation. Catalyzes the addition of glutamate to the nucleotide precursor UDP-N-acetylmuramoyl-L-alanine (UMA).
  Evidence for the pathway: by sequence model
Member: UDP-N-acetylglucosamine--N-acetylmuramyl-(pentapeptide) pyrophosphoryl-undecaprenol N-acetylglucosamine transferase, gene murG (CYA_0847), UniProt Q2JW21, EC 2.4.1.227
  di-trans,octa-cis-undecaprenyl diphospho-N-acetyl-alpha-D-muramoyl-L-alanyl-D-glutamyl-meso-2,6-diaminopimeloyl-D-alanyl-D-alanine + UDP-N-acetyl-alpha-D-glucosamine = di-trans,octa-cis-undecaprenyl diphospho-[N-acetyl-alpha-D-glucosaminyl-(1->4)]-N-acetyl-alpha-D-muramoyl-L-alanyl-D-glutamyl-meso-2,6-diaminopimeloyl-D-alanyl-D-alanine + UDP + H(+) [RHEA:31227]
  Location: Cell inner membrane; Peripheral membrane protein; Cytoplasmic side
  Function: Cell wall formation. Catalyzes the transfer of a GlcNAc subunit on undecaprenyl-pyrophosphoryl-MurNAc-pentapeptide (lipid intermediate I) to form undecaprenyl-pyrophosphoryl-MurNAc-(pentapeptide)GlcNAc (lipid intermediate II).
  Evidence for the pathway: by sequence model

Pathway: peptidoglycan biosynthesis (cell wall biogenesis) in Synechococcus sp. (strain JA-3-3Ab) (Cyanobacteria bacterium Yellowstone A-Prime).
